Proposed model for the involvement of miR-199a-3p and CAV2 in hepatic fibrosis
Twist1-induced miR-199a-3p promotes liver fibrosis by suppressing caveolin-2 and activating TGF-β pathway. Xiaoxue Yang, et al. Signal Transduct Target Ther. 2020;5:75. PMC7272438, F8

Proposed model for the involvement of miR-199a-3p and CAV2 in hepatic fibrosis. miR-199a-3p expression is induced by Twist1 via binding with the E-Box element of miR-199a-3p gene promoter and TGF-β treatment in HSCs. Consequently, increased miR-199a-3p inhibits CAV2 expression, which upregulates TGFβRI level and subsequently accelerates TGF-β signalling pathway, thereby promoting HSC activation

Automatic matches of the figure's words to Homo sapiens gene names (unchecked): TGFBR1, TGFBR2, CAV2, SMAD2, SMAD3
